LINC01550 (Homo sapiens): relations recorded in Comparative Toxicogenomics Database

LINC01550 is affected by Lactic Acid [PMID 30851411]; benzo[a]pyrene [PMID 27901495]; benzo[e]pyrene [PMID 30157460]; methapyrilene [PMID 30157460]; nickel atom [PMID 24768652]; propofol [PMID 35238236].